ModelSEED biochemistry: compounds

1,2-dioctanoyl-sn-glycero-3-phospho-(1D-myo-inositol-3,4-bisphosphate) (cpd41202): formula C25H44O19P3, charge -5; SMILES CCCCCCCC(=O)OC[C@H](COP(=O)([O-])O[C@H]1[C@H](O)[C@@H](O)[C@H](OP(=O)([O-])[O-])[C@@H](OP(=O)([O-])[O-])[C@H]1O)OC(=O)CCCCCCC; InChIKey XLNCEHRXXWQMPK-AWGZLWLLSA-I; synonyms (2R)-2,3-bis(octanoyloxy)propyl (1S,2R,3R,4S,5S,6S)-2,3,6-trihydroxy-4,5-bis(phosphonatooxy)cyclohexyl phosphate; 1,2-dioctanoyl-sn-glycero-3-phospho-(1D-myo-inositol 3,4-bisphosphate)(5-); PIP2[3',4'](8:0/8:0)(5-); PtdIns(3,4)P2diC8 (5-); ChEBI 83417; reaction: H2O + 1,2-dioctanoyl-sn-glycero-3-phospho-(1D-myo-inositol-3,4,5-trisphosphate) <=> Phosphate + 1,2-dioctanoyl-sn-glycero-3-phospho-(1D-myo-inositol-3,4-bisphosphate) (rxn51747)
1,2-dihexadecanoyl-sn-glycero-3-phospho-(1D-myo-inositol-3,4-bisphosphate) (cpd41205): formula C41H76O19P3, charge -5; SMILES CCCCCCCCCCCCCCCC(=O)OC[C@H](COP(=O)([O-])O[C@H]1[C@H](O)[C@@H](O)[C@H](OP(=O)([O-])[O-])[C@@H](OP(=O)([O-])[O-])[C@H]1O)OC(=O)CCCCCCCCCCCCCCC; InChIKey HKWJHKSHEWVOSS-OMDJCSNQSA-I; synonyms (2R)-2,3-bis(hexadecanoyloxy)propyl (1S,2R,3R,4S,5S,6S)-2,3,6-trihydroxy-4,5-bis(phosphonatooxy)cyclohexyl phosphate; 1,2-dipalmitoyl-sn-glycero-3-phospho-(1D-myo-inositol 3,4-bisphosphate)(5-); PIP2[3',4'](16:0/16:0)(5-); PtdIns(3,4)P2diC16 (5-); ChEBI 83422; reaction: H2O + 1,2-dihexadecanoyl-sn-glycero-3-phospho-(1D-myo-inositol-3,4,5-trisphosphate) <=> Phosphate + 1,2-dihexadecanoyl-sn-glycero-3-phospho-(1D-myo-inositol-3,4-bisphosphate) (rxn51749)
agmatidine 5'-phosphate residue (cpd41210): formula C14H25N7O6PR2, charge 1; SMILES *O[C@H]1[C@@H](O)[C@H](n2ccc(=N)[nH+]c2NCCCC[NH+]=C(N)N)O[C@@H]1COP(*)(=O)[O-]; ChEBI 83545
N-terminal L-phenylalanyl-L-alpha-amino acid residue (cpd41211): formula C11H13N2O2R2, charge 1; SMILES *C(=O)[C@H](*)NC(=O)[C@@H]([NH3+])Cc1ccccc1; synonyms L-phenylalanyl-L-amino acid-[protein]; MetaCyc L-phenylalanyl-L-amino-acid-Protein; ChEBI 83561
2-carboxytetracosanoyl-CoA (cpd41213): formula C46H77N7O19P3S, charge -5; SMILES CCCCCCCCCCCCCCCCCCCCCCC(C(=O)[O-])C(=O)SCCNC(=O)CCNC(=O)[C@H](O)C(C)(C)COP(=O)([O-])OP(=O)([O-])OC[C@H]1O[C@@H](n2cnc3c(N)ncnc32)[C@H](O)[C@@H]1OP(=O)([O-])[O-]; InChIKey HFDIRCRWBDBZGJ-YPMIVOHTSA-I; ChEBI 83577; reaction: ATP + H2CO3 + Lignoceroyl-CoA <=> ADP + Phosphate + H+ + 2-carboxytetracosanoyl-CoA (rxn51769)
1'-[1,2-di-(9Z,12Z-octadecadienoyl)-sn-glycero-3-phospho]-3'-[1-(9Z,12Z-octadecadienoyl)-2-hexadecanoyl-sn-glycero-3-phospho]-glycerol (cpd41217): formula C79H140O17P2, charge -2; SMILES CCCCC/C=C\C/C=C\CCCCCCCC(=O)OC[C@H](COP(=O)([O-])OCC(O)COP(=O)([O-])OC[C@@H](COC(=O)CCCCCCC/C=C\C/C=C\CCCCC)OC(=O)CCCCCCCCCCCCCCC)OC(=O)CCCCCCC/C=C\C/C=C\CCCCC; InChIKey PPNASYWUDWBRIL-CPPVQQPJSA-L; synonyms (2R)-2,3-bis[(9Z,12Z)-octadeca-9,12-dienoyloxy]propyl 2-hydroxypropane-1,3-diyl (2R)-2-(hexadecanoyloxy)-3-[(9Z,12Z)-octadeca-9,12-dienoyloxy]propyl bis(phosphate); 1'-[1,2-dilinoleoyl-sn-glycero-3-phospho]-3'-[1-linoleoyl-2-palmitoyl-sn-glycero-3-phospho]-glycerol(2-); 1,1',2-trilinoleoyl-2'-palmitoyl CL(2-); CL(18:2(9Z,12Z)/18:2(9Z,12Z)/18:2(9Z,12Z)/16:0)(2-); ChEBI 83583; reaction: Palmitoyl-CoA + 1'-[1,2-di-(9Z,12Z-octadecadienoyl)-sn-glycero-3-phospho]-3'-[1-(9Z,12Z-octadecadienoyl)-sn-glycero-3-phospho]-glycerol <=> CoA + 1'-[1,2-di-(9Z,12Z-octadecadienoyl)-sn-glycero-3-phospho]-3'-[1-(9Z,12Z-octadecadienoyl)-2-hexadecanoyl-sn-glycero-3-phospho]-glycerol (rxn51772)
lysidine monophosphate residue (cpd41220): formula C15H24N5O8PR2, charge 0; SMILES *O[C@H]1[C@@H](O)[C@H](n2ccc(=N)[nH+]c2NCCCC[C@H]([NH3+])C(=O)[O-])O[C@@H]1COP(*)(=O)[O-]; ChEBI 83665
9-hexadecanoyloxy-octadecanoate (cpd41221): formula C34H65O4, charge -1; SMILES CCCCCCCCCCCCCCCC(=O)OC(CCCCCCCCC)CCCCCCCC(=O)[O-]; InChIKey MHQWHZLXDBVXML-UHFFFAOYSA-M; synonyms 9-(hexadecanoyloxy)octadecanoate; 9-(palmitoyloxy)octadecanoate; 9-(palmitoyloxy)stearate; palmitoyl-9-hydroxystearate ester(1-); ChEBI 83670; reaction: H2O + 9-hexadecanoyloxy-octadecanoate => H+ + Palmitate + 9-hydroxy-octadecanoic acid (rxn53245)
12-hexadecanoyloxy-octadecanoate (cpd41222): formula C34H65O4, charge -1; SMILES CCCCCCCCCCCCCCCC(=O)OC(CCCCCC)CCCCCCCCCCC(=O)[O-]; InChIKey XXHBLSWAKHZVLN-UHFFFAOYSA-M; synonyms 12-(hexadecanoyloxy)octadecanoate; 12-(palmitoyloxy)octadecanoate; 12-(palmitoyloxy)stearate; palmitoyl-12-hydroxystearate ester(1-); ChEBI 83677; reaction: H2O + 12-hexadecanoyloxy-octadecanoate => H+ + Palmitate + 12-hydroxyoctadecanoate (rxn53246)
N(5)-alkyl-L-glutamine residue (cpd41223): formula C5H8N2O2R3, charge 1; SMILES *NC(=O)CC[C@H]([NH2+]*)C(*)=O; ChEBI 83697
1'-[1,2-di-(9Z,12Z-octadecadienoyl)-sn-glycero-3-phospho]-3'-[2-(9Z,12Z-octadecadienoyl)-sn-glycero-3-phospho]-glycerol (cpd41224): formula C63H110O16P2, charge -2; SMILES CCCCC/C=C\C/C=C\CCCCCCCC(=O)OC[C@H](COP(=O)([O-])OCC(O)COP(=O)([O-])OC[C@@H](CO)OC(=O)CCCCCCC/C=C\C/C=C\CCCCC)OC(=O)CCCCCCC/C=C\C/C=C\CCCCC; InChIKey XARGTWYFEICLKW-IXDQOWSYSA-L; synonyms (2R)-2,3-bis[(9Z,12Z)-octadeca-9,12-dienoyloxy]propyl (2R)-3-hydroxy-2-[(9Z,12Z)-octadeca-9,12-dienoyloxy]propyl 2-hydroxypropane-1,3-diyl bis(phosphate); 1'-(1,2-dilinoleoyl-sn-glycero-3-phospho)-3'-(2-linoleoyl-sn-glycero-3-phospho)-glycerol(2-); trilinoleoyl-1-MLCL(2-); ChEBI 83714; reaction: 1-16:0-2-18:2-phosphatidylcholine + 1'-[1,2-di-(9Z,12Z-octadecadienoyl)-sn-glycero-3-phospho]-3'-[2-(9Z,12Z-octadecadienoyl)-sn-glycero-3-phospho]-glycerol <=> 1-Palmitoylglycerophosphocholine + 1',3'-bis-[1,2-di-(9Z,12Z-octadecadienoyl)-sn-glycero-3-phospho]-glycerol (rxn51797)
1'-[1-(9Z,12Z-octadecadienoyl)-2-(9Z-octadecenoyl)-sn-glycero-3-phospho]-3'-[1-(9Z,12Z-octadecadienoyl)-sn-glycero-3-phospho]-glycerol (cpd41225): formula C63H112O16P2, charge -2; SMILES CCCCC/C=C\C/C=C\CCCCCCCC(=O)OC[C@@H](O)COP(=O)([O-])OCC(O)COP(=O)([O-])OC[C@@H](COC(=O)CCCCCCC/C=C\C/C=C\CCCCC)OC(=O)CCCCCCC/C=C\CCCCCCCC; InChIKey LKULZYCPFBKXJL-SIWAFVFNSA-L; synonyms (2R)-2-hydroxy-3-[(9Z,12Z)-octadeca-9,12-dienoyloxy]propyl 2-hydroxypropane-1,3-diyl (2R)-3-[(9Z,12Z)-octadeca-9,12-dienoyloxy]-2-[(9Z)-octadec-9-enoyloxy]propyl bis(phosphate); 1'-[1-linoleoyl-2-oleoyl-sn-glycero-3-phospho]-3'-[1-linoleoyl-sn-glycero-3-phospho]glycerol(2-); 1,1'-dilinoleoyl-2-oleoyl MLCL(2-); ChEBI 83715; reaction: 1',3'-bis-[1,2-di-(9Z,12Z-octadecadienoyl)-sn-glycero-3-phospho]-glycerol + 1'-[1-(9Z,12Z-octadecadienoyl)-2-(9Z-octadecenoyl)-sn-glycero-3-phospho]-3'-[1-(9Z,12Z-octadecadienoyl)-sn-glycero-3-phospho]-glycerol <=> 1'-[1,2-di-(9Z,12Z-octadecadienoyl)-sn-glycero-3-phospho]-3'-[1-(9Z,12Z-octadecadienoyl)-sn-glycero-3-phospho]-glycerol + 1'-[1,2-di-(9Z,12Z-octadecadienoyl)-sn-glycero-3-phospho]-3'-[1-(9Z,12Z-octadecadienoyl)-2-(9Z-octadecenoyl)-sn-glycero-3-phospho]-glycerol (rxn51798)
holocytochrome c residue (cpd41227): formula C40H42FeN6O6R4S2, charge 0; SMILES *[NH2+][C@@H](CSC(C)C1=C(C)C2=[N+]3C1=Cc1c(C)c(CCC(=O)[O-])c4[n]1[Fe-2]31[n]3c(c(C)c(C(C)SC[C@H]([NH2+]*)C(*)=O)c3=C2)=CC2=[N+]1C(=C4)C(CCC(=O)[O-])=C2C)C(*)=O; ChEBI 83739
(25S)-3beta-hydroxy-5-cholestenoyl-CoA (cpd41228): formula C48H74N7O18P3S, charge -4; SMILES C[C@H](CCC[C@H](C)C(=O)SCCNC(=O)CCNC(=O)[C@H](O)C(C)(C)COP(=O)([O-])OP(=O)([O-])OC[C@H]1O[C@@H](n2cnc3c(N)ncnc32)[C@H](O)[C@@H]1OP(=O)([O-])[O-])[C@H]1CC[C@H]2[C@@H]3CC=C4C[C@@H](O)CC[C@]4(C)[C@H]3CC[C@]12C; InChIKey ZTTWNLYNWGRGDZ-DYKZFCTDSA-J; synonyms (25S)-3beta-hydroxycholest-5-en-26-oyl-coenzyme A(4-); ChEBI 83783; reaction: ATP + CoA + (25S)-26-carboxycholesterol <=> PPi + AMP + (25S)-3beta-hydroxy-5-cholestenoyl-CoA (rxn51816)
3-hydroxy-9-oxo-9,10-seco-chola-1,3,5-trien-22-oyl-CoA (cpd41229): formula C43H60N7O19P3S, charge -4; SMILES Cc1ccc(O)cc1CC[C@@H]1C(=O)CC[C@]2(C)[C@@H]([C@H](C)C(=O)SCCNC(=O)CCNC(=O)[C@H](O)C(C)(C)COP(=O)([O-])OP(=O)([O-])OC[C@H]3O[C@@H](n4cnc5c(N)ncnc54)[C@H](O)[C@@H]3OP(=O)([O-])[O-])CC[C@@H]12; InChIKey PBSYGNWZDBQCKM-MMYXXXJSSA-J; synonyms 3-HSBNC-CoA(4-); 3-hydroxy-9-oxo-9,10-seco-23,24-bisnorchola-1,3,5(10)-trien-22-oyl-coenzyme A(4-); ChEBI 83794; reaction: ATP + CoA + 3-hydroxy-9-oxo-9,10-seco-chola-1,3,5-trien-22-oate <=> PPi + AMP + 3-hydroxy-9-oxo-9,10-seco-chola-1,3,5-trien-22-oyl-CoA (rxn51815)
3-hydroxy-9-oxo-9,10-seco-chola-1,3,5-trien-22-oate (cpd41231): formula C22H29O4, charge -1; SMILES Cc1ccc(O)cc1CC[C@@H]1C(=O)CC[C@]2(C)[C@@H]([C@H](C)C(=O)[O-])CC[C@@H]12; InChIKey HPKHSOHEPOWJGC-DQUFGQPPSA-M; synonyms (2S)-2-{(1R,3aS,4S,7aS)-4-[2-(5-hydroxy-2-methylphenyl)ethyl]-7a-methyl-5-oxooctahydro-1H-inden-1-yl}propanoate; HSBNC(1-); ChEBI 83797; reaction: ATP + CoA + 3-hydroxy-9-oxo-9,10-seco-chola-1,3,5-trien-22-oate <=> PPi + AMP + 3-hydroxy-9-oxo-9,10-seco-chola-1,3,5-trien-22-oyl-CoA (rxn51815)
N-acyl-D-galactosylsphing-4-enine (cpd41233): formula C25H46NO8R, charge 0; SMILES *C(=O)N[C@@H](COC1O[C@H](CO)[C@H](O)[C@H](O)[C@H]1O)[C@H](O)/C=C/CCCCCCCCCCCCC; synonyms D-GalCer; D-galactosylceramide; ChEBI 83866; reaction: UDP-D-galactopyranose + an N-acylsphing-4-enine <=> UDP + H+ + N-acyl-D-galactosylsphing-4-enine (rxn52822)
15-hydroxyhexadecanoate (cpd41234): formula C16H31O3, charge -1; SMILES CC(O)CCCCCCCCCCCCCC(=O)[O-]; InChIKey WQPQDBIUAFINBH-UHFFFAOYSA-M; ChEBI 83936; reaction: NADPH + O2 + H+ + Palmitate => H2O + NADP + 15-hydroxyhexadecanoate (rxn51834)
14-hydroxyhexadecanoate (cpd41235): formula C16H31O3, charge -1; SMILES CCC(O)CCCCCCCCCCCCC(=O)[O-]; InChIKey KBDZCYDPGRYCRM-UHFFFAOYSA-M; ChEBI 83938; reaction: NADPH + O2 + H+ + Palmitate => H2O + NADP + 14-hydroxyhexadecanoate (rxn51833)
a 1-acyl-2-octadecanoyl-sn-glycero-3-phospho-(1D-myo-inositol) (cpd41236): formula C28H51O13PR, charge -1; SMILES *C(=O)OC[C@H](COP(=O)([O-])O[C@@H]1[C@H](O)[C@H](O)[C@@H](O)[C@H](O)[C@H]1O)OC(=O)CCCCCCCCCCCCCCCCC; synonyms 1-acyl-2-octadecanoyl-sn-glycero-3-phospho-(1D-myo-inositol); 1-acyl-2-stearoyl-sn-phosphatidylinositol(2-); ChEBI 83939; reaction: strcoa + 1-Acylglycerophosphoinositol <=> CoA + a 1-acyl-2-octadecanoyl-sn-glycero-3-phospho-(1D-myo-inositol) (rxn51829)
1-octadecanoyl-2-acyl-sn-glycero-3-phospho-(1D-myo-inositol) (cpd41237): formula C28H51O13PR, charge -1; SMILES *C(=O)O[C@H](COC(=O)CCCCCCCCCCCCCCCCC)COP(=O)([O-])O[C@@H]1[C@H](O)[C@H](O)[C@@H](O)[C@H](O)[C@H]1O; ChEBI 83940; reaction: strcoa + a 2-acyl-sn-glycero-3-phospho-D-myo-inositol <=> CoA + 1-octadecanoyl-2-acyl-sn-glycero-3-phospho-(1D-myo-inositol) (rxn51830)
N-acetyl-D-muramoyl-L-alanine (cpd41238): formula C14H23N2O9, charge -1; SMILES CC(=O)N[C@H]1C(O)O[C@H](CO)[C@@H](O)[C@@H]1O[C@H](C)C(=O)N[C@@H](C)C(=O)[O-]; InChIKey ICMUIFDBEVJCQA-HAFAVUGZSA-M; synonyms 2-acetamido-3-O-[(2R)-1-{[(1S)-1-carboxylatoethyl]amino}-1-oxopropan-2-yl]-2-deoxy-D-glucopyranose; ChEBI 83941; reaction: H2O + N-acetyl-D-muramoyl-L-alanine <=> L-Alanine + N-Acetylmuramate (rxn49992)
(2E,6E,10E)-geranylgeranate (cpd41239): formula C20H31O2, charge -1; SMILES CC(C)=CCC/C(C)=C/CC/C(C)=C/CC/C(C)=C/C(=O)[O-]; InChIKey SZNLKILVMCHHSD-OZFNKYQOSA-M; synonyms (2E,6E,10E)-3,7,11,15-tetramethylhexadeca-2,6,10,14-tetraenoate; ChEBI 83952; reaction: 2 NADPH + 2 O2 + H+ + Geranylgeraniol => 3 H2O + 2 NADP + (2E,6E,10E)-geranylgeranate (rxn52215)
N(omega)-(ADP-alpha-D-ribosyl)-L-arginine residue (cpd41240): formula C21H33N9O14P2R2, charge 0; SMILES *[NH2+][C@@H](CCC[NH+]=C(N)N[C@H]1O[C@H](COP(=O)([O-])OP(=O)([O-])OC[C@H]2O[C@@H](n3cnc4c(N)ncnc43)[C@H](O)[C@@H]2O)[C@@H](O)[C@H]1O)C(*)=O; ChEBI 83960
3-methylhexadecanoyl-CoA (cpd41242): formula C38H64N7O17P3S, charge -4; SMILES CCCCCCCCCCCCCC(C)CC(=O)SCCNC(=O)CCNC(=O)[C@H](O)C(C)(C)COP(=O)([O-])OP(=O)([O-])OC[C@H]1O[C@@H](n2cnc3c(N)ncnc32)[C@H](O)[C@@H]1OP(=O)([O-])[O-]; InChIKey ZLODFYCZPXYUFC-JKWRZQDASA-J; synonyms 3-methylhexadecanoyl-CoA(4-); 3-methylhexadecanoyl-coenzyme A(4-); 3-methylpalmitoyl-coenzyme A(4-); ChEBI 83969; reaction: O2 + 2-Oxoglutarate + 3-methylhexadecanoyl-CoA => CO2 + Succinate + 2-hydroxy-3-methylhexadecanoyl-CoA (rxn51839)